Organism: Homo sapiens
Source: DisGeNet, disease

Members (15):
ATF7IP, BUB1B, CD9, DMRT1, DPPA3, ERCC1, ERCC4, GDF3, KITLG, NANOG, PHC1, POU5F1, SCNN1A, SLC2A3, TRIP13

Category: Cancer, Embryonal and Mixed